# 4-Methylburimamide
KEGG compound C11801

Properties:
- Formula: C10H18N4S
- Exact mass: 226.1252
- Mol weight: 226.34

Cross-references:
- PubChem: 13965
- ChEBI: 1896
- NIKKAJI: J1.567.192K
